NifA regulon
Nitrobacter winogradskyi Nb-255, RegPrecise 3

Biological process: Nitrogen fixation
Regulator family: Fis
Regulog: NifA - Rhizobiales
Regulator type: Transcription factor
Regulation mode: activator
Size: 1 genes in 1 operons
Method: comparative genomics reconstruction; positions are relative to the first gene's start codon

Regulated operons:
- grlA. Site: TGTGACAACCCCGGCA at -112 (score 3.6). Genes: grlA (Nwi_1312): Glutaredoxin-related protein.
